MNXR129571: reaction in the MetaNetX namespace

Reaction: a 3'-phospho-[DNA] + L-tyrosine = 3'-Tyrosylphosphate DNA + H2O
Not balanced or not checked.
EC numbers: 3.1.4

The same reaction in each source database:
- SABIO-RK 10265: H2O + 3'-Tyrosylphosphate DNA = Tyrosine + 3'-Phospho-DNA
